Caption: Proposed molecular mechanisms underlying the inhibitory effect of NAB on the LPS-activated RAW264.7 macrophages. NAB activates the Nrf2 pathway, leading to the high expression of HO-1, then contributing to the anti-inflammatory effects in LPS-activated RAW264.7 macrophages. Abbreviations in the figure: NAB, nardochinoid B; TLR4, Toll-like receptors; ERK, extracellular regulated protein kinase; JNK, c-Jun N-terminal kinase; HO-1, heme oxygenase (HO)-1; Nrf2, nuclear factor erythroid 2-related factor 2; Keap-1, Kelch-like ECH-associated protein-1; ARE, antioxidant response element; iNOS, inducible nitric oxide synthase; COX-2, cyclooxygenase-2; IKKα/β/γ, IκB kinase α/β/γ; IκBα, inhibitor of nuclear factor kappa-B kinase α.
Paper: Nardochinoid B Inhibited the Activation of RAW264.7 Macrophages Stimulated by Lipopolysaccharide through Activating the Nrf2/HO-1 Pathway. Yun-Da Yao, et al. Molecules. 2019 Jul;24(13):2482. PMC6650925, F8
Pathway figure: Proposed molecular mechanisms underlying the inhibitory effect of NAB on the LPS-activated RAW264.7 macrophages
